mhqN to mhqP operon
Bacillus subtilis 168, SubtiWiki

Genes in order:
1. mhqN (BSU_05480): unknown
2. mhqO (BSU_05490): hydroquinone-specific dioxygenase
3. mhqP (BSU_05500): unknown

Repressed by: mhqR
Sigma factor: sigA
